MNXR164456: reaction in the MetaNetX namespace

Reaction: nootkatol (MNXM64893) + a reduced flavin (MNXM728238) + O2 (MNXM735438) = (+)-nootkatone (MNXM64894) + an oxidized flavin (MNXM729100) + 2 H2O (WATER)
Not balanced or not checked.
Compounds:
- nootkatol (MNXM64893; chebi:81378), C15H24O, charge 0, SMILES C=C(C)[C@@H]1CCC2=C[C@@H](O)C[C@@H](C)[C@]2(C)C1
- a reduced flavin (MNXM728238; chebi:62787), C12H11N4O2*, charge 0, SMILES [*]N1C2=CC(C)=C(C)C=C2NC2=C1NC(=O)NC2=O
- O2 (MNXM735438; chebi:15379), O2, charge 0, SMILES O=O
- (+)-nootkatone (MNXM64894; chebi:81377), C15H22O, charge 0, SMILES C=C(C)[C@@H]1CCC2=CC(=O)C[C@@H](C)[C@]2(C)C1
- an oxidized flavin (MNXM729100; chebi:60531), C12H8N4O2*, charge -1, SMILES [*]N1C2=CC(C)=C(C)C=C2N=C2C(=O)[N-]C(=O)N=C21
- H2O (WATER; mnx:WATER), H2O, charge 0, SMILES [H]O[H]

The same reaction in each source database:
- MetaCyc RXN-19788: (+)-nootkatol + a reduced [NADPH-hemoprotein reductase] + dioxygen => (+)-nootkatone + an oxidized [NADPH-hemoprotein reductase] + 2 H2O
